Organism: Homo sapiens

Regulation collected from pathway and interaction resources:
CIC (Protein capicua homolog) activates [this complex] [SIGNOR; PMID 32229723]

Intercellular roles and location: intracellular

Target: HDAC1+MORF4L1+PHF12+SIN3B
Identifier: complex of O75182_Q13547_Q96QT6_Q9UBU8